Relations of Homo sapiens REST in PhosphoSitePlus, through Pathway Commons

REST has its phosphorylation controlled by MAPK1 [PMID 15302935, 18452278, 19413330, 20068231, 21406692, 21983960 and 12 more]; MAPK3 [PMID 15302935, 18452278, 19413330, 20068231, 21406692, 21983960 and 12 more]; PLK1 [PMID 25453754, 29156689].